MetaCyc pathway: glycine biosynthesis III

1 reaction in ModelSEED biochemistry, ordered through shared intermediates.

1. rxn00272 | L-Alanine:glyoxylate aminotransferase | L-Alanine + Glyoxalate <=> Pyruvate + Glycine | EC 2.6.1.44; dG'0 -1.8 +/- 0.4 kcal/mol (eQuilibrator)

Classes: Glycine Biosynthesis; Proteinogenic Amino Acid Biosynthesis; Amino Acid Biosynthesis